Relations of Homo sapiens MIR621 in Comparative Toxicogenomics Database, through Pathway Commons

MIR621 is affected by decabromodiphenyl ether [PMID 34166751]; sodium arsenite [PMID 34032870].